Reaction: 1,2-Diacyl-3-O-galactosyl-sn-glycerol(18:0/16:2(9Z,12Z)) (MNXM1093372) + 2 a reduced ferredoxin [iron-sulfur] cluster (MNXM169) + O2 (MNXM735438) = 1,2-Diacyl-3-O-galactosyl-sn-glycerol(18:0/16:3(6Z,9Z,12Z)) (MNXM1093373) + 2 an oxidized ferredoxin [iron-sulfur] cluster (MNXM178) + 2 H2O (WATER)
Not balanced or not checked.
Compounds:
- 1,2-Diacyl-3-O-galactosyl-sn-glycerol(18:0/16:2(9Z,12Z)) (MNXM1093372; biggM:mgdg180162n4)
- a reduced ferredoxin [iron-sulfur] cluster (MNXM169; metacycM:Reduced-ferredoxins), Fe2S2*8, charge 1, SMILES [*][*][Fe+2]1([*][*])[S-2][Fe+3]([*][*])([*][*])[S-2]1
- O2 (MNXM735438; chebi:15379), O2, charge 0, SMILES O=O
- 1,2-Diacyl-3-O-galactosyl-sn-glycerol(18:0/16:3(6Z,9Z,12Z)) (MNXM1093373; biggM:mgdg180163n4)
- an oxidized ferredoxin [iron-sulfur] cluster (MNXM178; metacycM:Oxidized-ferredoxins), Fe2S2*8, charge 2, SMILES [*][*][Fe+3]1([*][*])[S-2][Fe+3]([*][*])([*][*])[S-2]1
- H2O (WATER; mnx:WATER), H2O, charge 0, SMILES [H]O[H]

The same reaction in each source database:
- BiGG: 2 Oxidized ferredoxin + 2 H2O H2O + 1,2-Diacyl-3-O-galactosyl-sn-glycerol(18:0/16:3(6Z,9Z,12Z)) = 2 Reduced ferredoxin + 2 H+ + O2 O2 + 1,2-Diacyl-3-O-galactosyl-sn-glycerol(18:0/16:2(9Z,12Z))

Names: Delta-6 desaturase (18:0/16:3(6Z,9Z,12Z))(MGDG sn-2)

Source identifiers: BiGG MGDGD6DS_STC_HDTE_sn2_h
MetaNetX MNXR159620
